Surface-Active Agents
organism not stated, Comparative Toxicogenomics Database, MeSH D013501

Interactions in context:
- Surface-Active Agents promotes the reaction [APP protein binds to APP protein binds to APP protein] (PMID 16956295)
